KIAA0930
Signalling relations curated in SPIKE. Organism: Homo sapiens.

Interacts with: SFN [PMID 15778465]; YWHAZ (Y2H) [PMID 15324660, 17145710, 17353931]; YWHAG (Y2H) [PMID 15324660, 17145710, 17353931]; YWHAB (Y2H) [PMID 15324660, 17145710]; YWHAQ (Y2H) [PMID 17145710, 17353931]